MNXR105561: Amino Acid-Polyamine-Organocation (APC)

Reaction: L-tryptophan (MNXM741553) [side 1] + L-phenylalanine (MNXM741664) [side 2] = L-tryptophan (MNXM741553) [side 2] + L-phenylalanine (MNXM741664) [side 1]
Mass and charge balanced. Transport between compartments.
Compounds:
- L-tryptophan (MNXM741553; chebi:57912), C11H12N2O2, charge 0, SMILES [NH3+][C@@H](CC1=CNC2=C1C=CC=C2)C(=O)[O-]
- L-phenylalanine (MNXM741664; chebi:58095), C9H11NO2, charge 0, SMILES [NH3+][C@@H](CC1=CC=CC=C1)C(=O)[O-]
EC numbers: 2.A.3.8.1

The same reaction in each source database:
- BiGG r1608 (Amino Acid-Polyamine-Organocation (APC)): L-Tryptophan [cytosol] + L-Phenylalanine [extracellular] = L-Phenylalanine [cytosol] + L-Tryptophan [extracellular]
- Rhea 71007: L-tryptophan(in) + L-phenylalanine(out) = L-tryptophan(out) + L-phenylalanine(in)
- VMH r1608: L-phenylalanine [cytosol] + L-tryptophan [extracellular] => L-tryptophan [cytosol] + L-phenylalanine [extracellular]
